Response model of Ras/phosphatidylinositol 3-kinase (PI3K)/Akt/mTOR pathway to the growth factors, amino acids and glucose levels
Crosstalk of the Caspase Family and Mammalian Target of Rapamycin Signaling. Junfang Yan, et al. Int J Mol Sci. 2021 Jan;22(2):817. PMC7830632, F2

The response model of Ras/phosphatidylinositol 3-kinase (PI3K)/Akt/mTOR pathway to the growth factors, amino acids and glucose levels. mTORC1 and mTORC2 are the two distinct multiprotein complexes of mTOR in function and biochemistry. The mTORC1 complex consists of mTOR, GβL and raptor. The mTORC2 complex is comprised of mTOR, GβL and rictor. The two mTOR complexes have a central role in different kinds of environmental stimulations. Upon the growth factors response, the bindings of ligands and receptors activate Ras and PI3K. PI3K can be activated by both receptor and activated Ras. Active PI3K transfers phosphate groups to phosphatidylinositol 4, 5-bisphosphate (PIP2) and generate phosphatidylinositol 3, 4, 5-triphosphate (PIP3) to recruit PDK1 (phosphorylates Akt on Thr 308) and mTORC2 (phosphorylates Akt on Ser 473). The Akt suppresses TSC-TBC1D7 (TSC-TBC) and promotes Rheb to activate mTORC1 to regulate cell growth by targeting ribosomal S6 protein (S6K1) and eukaryotic translational initiation factor eIF4E-binding protein 1 (4E-BP1). Under the normal nutrition, the amino acids and glucose are absorbed by a nutrisome complex that includes proton-assisted SLC36 AA transporters (PATs), Ras-related GTPase (Rag), Ragulator and v-ATPase to activate the mTORC1. Nutrition deprivation negatively mediates the activation of mTORC1 through the binding between domain binding protein 4 (SH3BP4) and Rag. In the case of over-activation of nutrition, inactive Enoyl-CoA hydratase 1 (ECHS1) by acetylation activates mTOR. There is a negative feedback regulatory mechanism to maintain nutrition balance. mTORC1 can cause inhibition of insulin receptor substrate-1 (IRS-1) Ser 636/639 phosphorylation under over-nutrition, and further restrain PI3K/Akt signaling. The liver kinase B1 (LKB1)/AMP-activated protein kinase (AMPK) pathway is a negative regulator of mTORC1.

Text mining of the figure suggests these Homo sapiens genes: PTEN, MTOR, RICTOR, PDK1, IRS1, ECHS1, SH3BP4, RHEB, EIF4E
Text mining of the figure suggests these Mus musculus genes: Pten, ras, Mtor, tor, Rictor, Pdk1, Echs1, Sh3bp4, Rheb, Eif4e
